Caption: Mechanisms of skin scarring and the preparation, characterization, modification, and engineering of PELNVs. (A) Cellular interactions during the process of skin fibrosis. (B) Positive feedback between mechanical and inflammatory signals leading to ECM deposition and scar formation. (C) Preprocessing steps prior to PELNVs isolation. (D) Biogenesis, uptake, and composition of PELNVs. PELNVs are secreted by plant cells through two major pathways: the multivesicular body (MVB) pathway and the exocyst-positive organelle (EXPO) pathway. These nanovesicles carry diverse bioactive cargos, including proteins, nucleic acids (DNA, mRNA, miRNA), and plant-derived secondary metabolites. Once released, they can be internalized by recipient cells via multiple uptake mechanisms, thereby mediating a wide range of biological effects. (E) Commonly used isolation techniques for PELNVs, typically based on differences in physical properties such as size and density. (F) Representative approaches for the characterization of PELNVs. (G) Potential strategies for drug loading, membrane modification, and vesicle delivery using PELNVs (Liu Q. et al., 2023)
Paper: Traditional Chinese medicine derived exosome-like nanovesicles in wound repair and skin regeneration. Kang Wang, et al. Front Cell Dev Biol. 2025;13(NA). PMC12484199, F1
Pathway figure: Skin scarring and the preparation, characterization, modification, and engineering of PELNVs
